Reaction: 5-methoxy-2-methyl-3-(all-trans-heptaprenyl)benzene-1,4-diol (MNXM10365) + S-adenosyl-L-homocysteine (MNXM1102167) + H(+) (MNXM1) = S-adenosyl-L-methionine (MNXM1363767) + 2-methoxy-6-(all-trans-heptaprenyl)benzene-1,4-diol (MNXM9852)
Mass and charge balanced.

The same reaction in each source database:
- MetaCyc: S-adenosyl-L-methionine + 2-methoxy-6-all trans-heptaprenyl-1,4-benzoquinol => H+ + 6-methoxy-3-methyl-2-all-trans-heptaprenyl-1,4-benzoquinol + S-adenosyl-L-homocysteine
- Rhea: 2-methoxy-6-(all-trans-heptaprenyl)benzene-1,4-diol + S-adenosyl-L-methionine = 5-methoxy-2-methyl-3-(all-trans-heptaprenyl)benzene-1,4-diol + S-adenosyl-L-homocysteine + H(+)
- ModelSEED: S-Adenosyl-L-methionine + 2-methoxy-6-all trans-heptaprenyl-2-methoxy-1,4-benzoquinol = S-Adenosyl-homocysteine + H+ + 6-methoxy-3-methyl-2-all-trans-heptaprenyl-1,4-benzoquinol

Names: 2-heptaprenyl-6-methoxy-1,4-benzoquinone methyltransferase; 2-heptaprenyl-6-methoxy-1,4-benzoquinone methylase; RXN-9227.c; 2-methoxy-6-polyprenyl-1,4-benzoquinol methylase
EC numbers: 2.1.1.201 (2-methoxy-6-polyprenyl-1,4-benzoquinol methylase)
Source identifiers: MetaCyc RXN-9227, Rhea 44756, ModelSEED rxn22109
MetaNetX MNXR122719
